Lipid IV(A) biosynthesis in Brucella canis (strain ATCC 23365 / NCTC 10854 / RM-666)

Class: Glycolipid biosynthesis

Sub-pathway: lipid IV(A) from (3R)-3-hydroxytetradecanoyl-[acyl-carrier-protein] and UDP-N-acetyl-alpha-D-glucosamine
Step 1 of 6: Acyl-[acyl-carrier-protein]--UDP-N-acetylglucosamine O-acyltransferase, gene lpxA (BCAN_A1170), UniProt A9M5G4, EC 2.3.1.129
  a (3R)-hydroxyacyl-[ACP] + UDP-N-acetyl-alpha-D-glucosamine = a UDP-3-O-[(3R)-3-hydroxyacyl]-N-acetyl-alpha-D-glucosamine + holo-[ACP] [RHEA:67812]
  Location: Cytoplasm
  Evidence for the pathway: by sequence model
Step 2 of 6: UDP-3-O-acyl-N-acetylglucosamine deacetylase, gene lpxC (BCAN_A1457), UniProt A9M683, EC 3.5.1.108
  a UDP-3-O-[(3R)-3-hydroxyacyl]-N-acetyl-alpha-D-glucosamine + H2O = a UDP-3-O-[(3R)-3-hydroxyacyl]-alpha-D-glucosamine + acetate [RHEA:67816]
  Cofactors: Zn(2+)
  Evidence for the pathway: by sequence model
Step 6 of 6: Tetraacyldisaccharide 4'-kinase, gene lpxK (BCAN_B0217), UniProt A9MDX1, EC 2.7.1.130
  a lipid A disaccharide + ATP = a lipid IVA + ADP + H(+) [RHEA:67840]
  Evidence for the pathway: by sequence model
